Organism: Shewanella denitrificans (strain OS217 / ATCC BAA-1090 / DSM 15013)

Sub-pathway: D-alanine from L-alanine
Step 1 of 1: Alanine racemase, gene alr (Sden_0522), UniProt Q12RW2, EC 5.1.1.1
  L-alanine = D-alanine [RHEA:20249]
  Cofactors: pyridoxal 5'-phosphate
  Function: Catalyzes the interconversion of L-alanine and D-alanine. May also act on other amino acids.
  Evidence for the pathway: by sequence model

Pathway: D-alanine biosynthesis (amino-acid biosynthesis) in Shewanella denitrificans (strain OS217 / ATCC BAA-1090 / DSM 15013).
